4-methyl-4-sulfanylpentan-2-ol (cpd33860) in ModelSEED biochemistry

formula C6H14OS, charge 0, mass 134.236; SMILES CC(O)CC(C)(C)S; InChIKey FDBQLLMYSACLPB-UHFFFAOYSA-N

MetaCyc CPD-21115

Formed in:
- H2O + 4-methyl-4-sulfanylpentan-2-ol-[Cys] conjugate <=> NH3 + Pyruvate + 4-methyl-4-sulfanylpentan-2-ol (rxn43722)
- 4-methyl-4-sulfanylpentan-2-ol-[Cys] conjugate <=> Dehydroalanine + 4-methyl-4-sulfanylpentan-2-ol (rxn45710)